# Doxapram hydrochloride (USP)
KEGG drug D01872
Also called: Doxapram hydrochloride hydrate (JP19); Dopram (TN)

## Properties
Formula: C24H30N2O2. HCl. H2O
Exact mass: 432.2180
Mol weight: 432.98

## Efficacy
Respiratory stimulant

## Metabolism
Enzyme: CYP3A4, CYP3A5

## Class
Metabolizing enzyme substrate
DG01633  CYP3A/CYP3A4 substrate
DG02913  CYP3A4 substrate
DG02925  CYP3A5 substrate

## Classification
Anatomical Therapeutic Chemical (ATC) classification > R RESPIRATORY SYSTEM > R07 OTHER RESPIRATORY SYSTEM PRODUCTS > R07A OTHER RESPIRATORY SYSTEM PRODUCTS > R07AB Respiratory stimulants > R07AB01 Doxapram
Therapeutic category of drugs in Japan > 2  Agents affecting individual organs > 22  Respiratory organ agents > 221  Respiratory stimulants > 2219  Others
Drug groups > Metabolizing enzyme substrate > DG01633  CYP3A/CYP3A4 substrate > DG02913  CYP3A4 substrate > DG01119  Doxapram
Drug groups > Metabolizing enzyme substrate > DG02925  CYP3A5 substrate > DG01119  Doxapram
Drugs listed in the Japanese Pharmacopoeia > Chemicals
Drug metabolizing enzymes and transporters [br08309.html] > Drug metabolizing enzymes

## Comment
Doxapram stimulates carotid body.
Therapeutic category: 2219
ATC code: R07AB01
Chemical structure group: DG01119
Product (DG01119): D01872<JP/US>

## Cross-references
CAS: 7081-53-0
PubChem: 7848934
ChEBI: 31520
LigandBox: D01872
